Reaction: Levopimarinol <=> Levopimarinal
KEGG reaction R06355

## Equation
Levopimarinol <=> Levopimarinal

## Compounds
Levopimarinol (C11883, C20H32O)
Levopimarinal (C11886, C20H30O)

## Substrate-product pairs
Levopimarinol / Levopimarinal (RC00893)

## Pathways
Diterpenoid biosynthesis (map00904)
Biosynthesis of secondary metabolites (map01110)

## Enzymes
(EC 1.14.13.-)

## Comment
incomplete reaction
